Category: short pentraxin
Organism: Homo sapiens
Source: HGNC, functional category of intercellular communication
Parent category: secreted receptor

Members (3):
- APCS, CRP, MPTX1